Reaction: D-Xylulose 1-phosphate (MNXM1368535) + ADP (MNXM40333) = D-xylulose (MNXM1371292) + H(+) (MNXM1) + ATP (MNXM3)
Mass and charge balanced.
Compounds:
- D-Xylulose 1-phosphate (MNXM1368535; chebi:189017), C5H11O8P, charge 0, SMILES O=C(COP(=O)(O)O)[C@@H](O)[C@H](O)CO
- ADP (MNXM40333; chebi:456216), C10H12N5O10P2, charge -3, SMILES NC1=NC=NC2=C1N=CN2[C@@H]1O[C@H](COP(=O)([O-])OP(=O)([O-])[O-])[C@@H](O)[C@H]1O
- D-xylulose (MNXM1371292; chebi:17140), C5H10O5, charge 0, SMILES O=C(CO)[C@@H](O)[C@H](O)CO
- H(+) (MNXM1; mnx:PROTON), H, charge 1, SMILES [H+]
- ATP (MNXM3; chebi:30616), C10H12N5O13P3, charge -4, SMILES NC1=NC=NC2=C1N=CN2[C@@H]1O[C@H](COP(=O)([O-])OP(=O)([O-])OP(=O)([O-])[O-])[C@@H](O)[C@H]1O

The same reaction in each source database:
- SABIO-RK: ATP + D-Xylulose = ADP + D-Xylulose 1-phosphate

Names: ketohexokinase
EC numbers: 2.7.1.3 (ketohexokinase)
Source identifiers: SABIO-RK 12055
MetaNetX MNXR131041
